trigazaphilones biosynthetic gene cluster (FunBGCs FBGC00625)

Organism: Trichoderma guizhouense NJAU 4742
Core enzymes: NR-PKS, HR-PKS

Genes, in cluster order
- aza3 (A0O28_0102260; OPB37942.1): FAD-linked oxidoreductase Aza3
- aza4 (A0O28_0102270; OPB37943.1): SnoaL-like domain-containing protein Aza4
- aza1 (A0O28_0102280; OPB37944.1): polyketide synthase Aza1
- aza5 (A0O28_0102290; OPB37945.1): transcription factor Aza5
- aza6 (A0O28_0102300; OPB37946.1): medium-chain dehydrogenase/reductase Aza6
- aza7 (A0O28_0102310; OPB37947.1): major facilitator superfamily transporter Aza7
- aza8 (A0O28_0102320; OPB37948.1): transcription factor Aza8
- aza9 (A0O28_0102330; OPB37949.1): FAD-dependent monooxygenase Aza9
- aza2 (A0O28_0102340; OPB37950.1): polyketide synthase Aza2
- aza10 (A0O28_0102350; OPB37951.1): acyltransferase Aza10

References: PMID 32985773, doi:10.1111/1462-2920.15246